Left side:
- a 3-acyl-sn-glycerol [3-acyl-sn-glycerol]: CHEBI:64760; formula C4H7O4R, charge 0; SMILES *C(=O)OC[C@H](O)CO
- an acyl-CoA [acyl-CoA(4−)]: CHEBI:58342; formula C22H31N7O17P3SR, charge -4; SMILES [1*]C(=O)SCCNC(=O)CCNC(=O)[C@H](O)C(C)(C)COP(=O)([O-])OP(=O)([O-])OC[C@H]1O[C@@H](n2cnc3c(N)ncnc32)[C@H](O)[C@@H]1OP(=O)([O-])[O-]
Right side:
- a 1,3-diacyl-sn-glycerol [1,3-diacyl-sn-glycerol]: CHEBI:77272; formula C5H6O5R2, charge 0; SMILES [1*]C(=O)OC[C@@H](O)COC([2*])=O
- CoA [coenzyme A(4−)]: CHEBI:57287; formula C21H32N7O16P3S, charge -4; SMILES CC(C)(COP(=O)([O-])OP(=O)([O-])OC[C@H]1O[C@@H](n2cnc3c(N)ncnc32)[C@H](O)[C@@H]1OP(=O)([O-])[O-])[C@@H](O)C(=O)NCCC(=O)NCCS
Reaction SMILES (left to right): *C(=O)OC[C@H](O)CO.[1*]C(=O)SCCNC(=O)CCNC(=O)[C@H](O)C(C)(C)COP(=O)([O-])OP(=O)([O-])OC[C@H]1O[C@@H](N2C=NC3=C2N=CN=C3N)[C@H](O)[C@@H]1OP(=O)([O-])[O-]>>[1*]C(=O)OC[C@@H](O)COC([2*])=O.CC(C)(COP(=O)([O-])OP(=O)([O-])OC[C@H]1O[C@@H](N2C=NC3=C2N=CN=C3N)[C@H](O)[C@@H]1OP(=O)([O-])[O-])[C@@H](O)C(=O)NCCC(=O)NCCS
Status: approved, chemically balanced.

Enzymes curated in Swiss-Prot (5 proteins, 5 organisms):
- Mus musculus (Mouse): Mogat1, 2-acylglycerol O-acyltransferase 1 (Q91ZV4; physiological direction left-to-right; experimental; PMID:12077311)
- Bos taurus (Bovine): MOGAT1, 2-acylglycerol O-acyltransferase 1 (Q70VZ7; physiological direction left-to-right; by similarity)
- Homo sapiens (Human): MOGAT1, 2-acylglycerol O-acyltransferase 1 (Q96PD6; physiological direction left-to-right; by similarity)
- Xenopus laevis (African clawed frog): mogat1, 2-acylglycerol O-acyltransferase 1 (Q3KPP4; physiological direction left-to-right; by similarity)
- Xenopus tropicalis (Western clawed frog) (Silurana tropicalis): mogat1, 2-acylglycerol O-acyltransferase 1 (Q28C88; physiological direction left-to-right; by similarity)

Literature: PMID:12077311

These participants make up RHEA:77555: a 3-acyl-sn-glycerol + an acyl-CoA = a 1,3-diacyl-sn-glycerol + CoA
General form of 1 reaction(s):
- 3-octadecanoyl-sn-glycerol + (9Z)-octadecenoyl-CoA = 1-(9Z-octadecenoyl)-3-octadecanoyl-sn-glycerol + CoA (RHEA:77551)
